Troponin, fast skeletal muscle

Organism: Homo sapiens

Subunits:
Troponin C, skeletal muscle (TNNC2, UniProt P02585). Troponin is the central regulatory protein of striated muscle contraction. Tn consists of three components:Tn-I which is the inhibitor of actomyosin ATPase, Tn-T which contains the binding site for tropomyosin and Tn-C. The binding of calcium to Tn-C abolishes the inhibitory action of Tn on actin filaments
Troponin I, fast skeletal muscle (TNNI2, UniProt P48788). Troponin I is the inhibitory subunit of troponin, the thin filament regulatory complex which confers calcium-sensitivity to striated muscle actomyosin ATPase activity
Troponin T, fast skeletal muscle (TNNT3, UniProt P45378). Troponin T is the tropomyosin-binding subunit of troponin, the thin filament regulatory complex which confers calcium-sensitivity to striated muscle actomyosin ATPase activity